Caption: Irradiation-induced retraction and death of endothelial cells. Ionizing radiation exposure is able to decrease PECAM-1 expression, redistribute VE-cadherin, and produce actin stress fibers leading to endothelial retraction. Depending on the radiation dose, radiation quality, and inherent radiation sensitivity, ionizing radiation can activate the caspase pathway by ceramide formation and persistent p53 signaling, causing endothelial cell death. As a consequence of endothelial retraction and cell death, the physiological endothelial barrier is compromised
Paper: Pathological effects of ionizing radiation: endothelial activation and dysfunction. Bjorn Baselet, et al. Cell Mol Life Sci. 2019;76(4):699-728. PMC6514067, F4
Pathway figure: Irradiation-induced retraction and death of endothelial cells
